B-R13/17K H2 relaxin
Type: peptide

Targets:
RXFP1 [RXFP1] (antagonist; pKi 5.0-6.3; human; PMID 20043231, 24812057)
RXFP1 [RXFP1] (antagonist; pIC50 5.7-6.7; human; PMID 20043231, 24812057)